One subsystem of Published model iMP429_fixed, a genome-scale metabolic model of an organism that the file does not name: 21 reactions and 23 genes.
The model file names no subsystems; reactions are grouped by the subsystem or pathway that their identifiers have in BiGG, VMH, KEGG or MetaCyc, so a group may be only a fragment of its pathway.

1. N acetylglucosamine 6 phosphate deacetylase, EC 3.5.1.25
   N-Acetyl-D-glucosamine 6-phosphate + H2O => Acetate + D-Glucosamine 6-phosphate  (cytosol)
   Genes: stu0501

2. glucosamine 6 phosphate deaminase, EC 3.5.99.6
   D-Glucosamine 6-phosphate + H2O => D-Fructose 6-phosphate + Ammonium  (cytosol)
   Genes: stu0541

3. mannose 6 phosphate isomerase, EC 5.3.1.8
   D-Mannose 6-phosphate <=> D-Fructose 6-phosphate  (cytosol)
   Genes: stu1732

4. alcohol dehydrogenase glycerol, EC 1.1.1.21, 1.1.1.72
   D-Glyceraldehyde + H+ + NADH <=> Glycerol + NAD+  (cytosol)
   Genes: stu0880 or stu0881 or stu0882 or stu0936

5. Amylomaltase maltotriose, EC 2.4.1.25
   Maltose + Maltotriose => D-Glucose + Maltotetraose  (cytosol)
   Genes: stu1013

6. Amylomaltase maltotetraose, EC 2.4.1.25
   Maltose + Maltotetraose => D-Glucose + Maltopentaose  (cytosol)
   Genes: stu1013

7. Amylomaltase maltopentaose, EC 2.4.1.25
   Maltose + Maltopentaose => D-Glucose + Maltohexaose  (cytosol)
   Genes: stu1013

8. Amylomaltase maltohexaose, EC 2.4.1.25
   Maltose + Maltohexaose => D-Glucose + Maltoheptaose  (cytosol)
   Genes: stu1013

9. 6-phospho-beta-glucosidase
   6-Phospho-beta-D-glucosyl-(1,4)-D-glucose + H2O => D-Glucose 6-phosphate + D-Glucose  (cytosol)
   Genes: stu1067 or stu1631 or stu1631

10. phosphoglucomutase, EC 5.4.2.2, 5.4.2.5, 5.4.2.8
   D-Glucose 1-phosphate <=> D-Glucose 6-phosphate  (cytosol)
   Genes: stu0787

11. Dihydroxyacetone phosphotransferase, EC 2.7.1.121
   Dihydroxyacetone + Phosphoenolpyruvate => Dihydroxyacetone phosphate + pyruvate  (cytosol)
   Genes: stu1265 and stu1264

12. fructose-1-phosphate kinase, EC 2.7.1.56
   ATP(4-) + D-Fructose 1-phosphate => ADP + D-Fructose 1,6-bisphosphate + H+  (cytosol)
   Genes: stu0400

13. hexokinase (D-fructose:ATP), EC 2.7.1.1, 2.7.1.4
   ATP(4-) + D-Fructose => ADP + D-Fructose 6-phosphate + H+  (cytosol)
   Genes: stu1733

14. lactase, EC 3.2.1.108, 3.2.1.23
   H2O + Lactose => D-Galactose + D-Glucose  (cytosol)
   Genes: stu1397

15. phosphomannomutase, EC 5.4.2.8
   D-Mannose 1-phosphate <=> D-Mannose 6-phosphate  (cytosol)
   Genes: stu0787

16. phosphopentomutase, EC 5.4.2, 5.4.2.2, 5.4.2.7
   alpha-D-Ribose 1-phosphate <=> alpha-D-Ribose 5-phosphate  (cytosol)
   Genes: stu1120

17. phosphopentomutase deoxyribose, EC 5.4.2.7
   2-Deoxy-D-ribose 1-phosphate <=> 2-Deoxy-D-ribose 5-phosphate  (cytosol)
   Genes: stu1120

18. deoxyribose phosphate aldolase, EC 4.1.2.4
   2-Deoxy-D-ribose 5-phosphate => Acetaldehyde + Glyceraldehyde 3-phosphate  (cytosol)
   Genes: stu0806

19. ribokinase, EC 2.7.1.15
   ATP(4-) + D-Ribose => ADP + H+ + alpha-D-Ribose 5-phosphate  (cytosol)

20. trehalose 6 phosphate hydrolase, EC 3.2.1.122, 3.2.1.93
   H2O + alpha,alpha'-Trehalose 6-phosphate => D-Glucose 6-phosphate + D-Glucose  (cytosol)
   Genes: stu1886 or stu1887 or stu1888

21. UDPglucose 4 epimerase, EC 5.1.3.2
   UDPglucose <=> UDPgalactose  (cytosol)
   Genes: stu1400 or stu1169

Genes: stu0501, stu0880, stu0881, stu0882, stu0936, stu1013, stu1067, stu1631, stu1265, stu1264, stu0806, stu0400, stu0541, stu1733, stu1397, stu1732, stu0787, stu1120, stu1886, stu1887, stu1888, stu1400, stu1169

Subsystem: Alternate Carbon Metabolism